mmu-miR-135b-3p
Mus musculus, miRTarBase

Content: experimentally tested microRNA to target interactions; genes are those of the organism named

Repressed targets with strong evidence (1):
- Lep (leptin): ELISA, Luciferase reporter assay, qRT-PCR; PMID 33832988
